Pathway: tetrahydrofolate interconversion
Organism: Shewanella putrefaciens (strain CN-32 / ATCC BAA-453)

Class: One-carbon metabolism

Member: Formate--tetrahydrofolate ligase, gene fhs (Sputcn32_3314), UniProt A4YAP3, EC 6.3.4.3
  (6S)-5,6,7,8-tetrahydrofolate + formate + ATP = (6R)-10-formyltetrahydrofolate + ADP + phosphate [RHEA:20221]
  Evidence for the pathway: by sequence model
Member: Bifunctional protein FolD, gene folD (Sputcn32_1488), UniProt A4Y5I0, EC 1.5.1.5, 3.5.4.9
  (6R)-5,10-methylene-5,6,7,8-tetrahydrofolate + NADP(+) = (6R)-5,10-methenyltetrahydrofolate + NADPH [RHEA:22812]
  (6R)-5,10-methenyltetrahydrofolate + H2O = (6R)-10-formyltetrahydrofolate + H(+) [RHEA:23700]
  Function: Catalyzes the oxidation of 5,10-methylenetetrahydrofolate to 5,10-methenyltetrahydrofolate and then the hydrolysis of 5,10-methenyltetrahydrofolate to 10-formyltetrahydrofolate.
  Evidence for the pathway: by sequence model
Member: Serine hydroxymethyltransferase, gene glyA (Sputcn32_2780), UniProt A4Y966, EC 2.1.2.1
  (6R)-5,10-methylene-5,6,7,8-tetrahydrofolate + glycine + H2O = (6S)-5,6,7,8-tetrahydrofolate + L-serine [RHEA:15481]
  Cofactors: pyridoxal 5'-phosphate
  Location: Cytoplasm
  Function: Catalyzes the reversible interconversion of serine and glycine with tetrahydrofolate (THF) serving as the one-carbon carrier. This reaction serves as the major source of one-carbon groups required for the biosynthesis of purines, thymidylate, methionine, and other important biomolecules. Also exhibits THF-independent aldolase activity toward beta-hydroxyamino acids, producing glycine and aldehydes, via a retro-aldol mechanism.
  Evidence for the pathway: by sequence model
